Organism: Wolbachia sp. subsp. Brugia malayi (strain TRS)

Member: Bifunctional protein FolD, gene folD (Wbm0073), UniProt Q5GTK9, EC 1.5.1.5, 3.5.4.9
  (6R)-5,10-methylene-5,6,7,8-tetrahydrofolate + NADP(+) = (6R)-5,10-methenyltetrahydrofolate + NADPH [RHEA:22812]
  (6R)-5,10-methenyltetrahydrofolate + H2O = (6R)-10-formyltetrahydrofolate + H(+) [RHEA:23700]
  Evidence for the pathway: by sequence model
Member: Serine hydroxymethyltransferase, gene glyA (Wbm0005), UniProt Q5GTS7, EC 2.1.2.1
  (6R)-5,10-methylene-5,6,7,8-tetrahydrofolate + glycine + H2O = (6S)-5,6,7,8-tetrahydrofolate + L-serine [RHEA:15481]
  Cofactors: pyridoxal 5'-phosphate
  Location: Cytoplasm
  Evidence for the pathway: by sequence model

Pathway: tetrahydrofolate interconversion (one-carbon metabolism) in Wolbachia sp. subsp. Brugia malayi (strain TRS).
